RHEA:70375: 3-oxosphinganine + dodecanoyl-CoA = N-dodecanoyl-3-oxosphinganine + CoA + H(+)

Participants:
- 3-oxosphinganine [3-dehydrosphinganinium(1+)]: CHEBI:58299; formula C18H38NO2, charge 1; SMILES CCCCCCCCCCCCCCCC(=O)[C@@H]([NH3+])CO
- dodecanoyl-CoA [lauroyl-CoA(4−)]: CHEBI:57375; formula C33H54N7O17P3S, charge -4; SMILES CCCCCCCCCCCC(=O)SCCNC(=O)CCNC(=O)[C@H](O)C(C)(C)COP(=O)([O-])OP(=O)([O-])OC[C@H]1O[C@@H](n2cnc3c(N)ncnc32)[C@H](O)[C@@H]1OP(=O)([O-])[O-]
- N-dodecanoyl-3-oxosphinganine [N-lauroyl-3-ketodihydrosphingosine]: CHEBI:189537; formula C30H59NO3, charge 0; SMILES CCCCCCCCCCCCCCCC(=O)[C@H](CO)NC(=O)CCCCCCCCCCC
- CoA [coenzyme A(4−)]: CHEBI:57287; formula C21H32N7O16P3S, charge -4; SMILES CC(C)(COP(=O)([O-])OP(=O)([O-])OC[C@H]1O[C@@H](n2cnc3c(N)ncnc32)[C@H](O)[C@@H]1OP(=O)([O-])[O-])[C@@H](O)C(=O)NCCC(=O)NCCS
- H(+) [hydron]: CHEBI:15378; formula H, charge 1; SMILES [H+]
Reaction SMILES (left to right): CCCCCCCCCCCCCCCC(=O)[C@@H]([NH3+])CO.CCCCCCCCCCCC(=O)SCCNC(=O)CCNC(=O)[C@H](O)C(C)(C)COP(=O)([O-])OP(=O)([O-])OC[C@H]1O[C@@H](N2C=NC3=C2N=CN=C3N)[C@H](O)[C@@H]1OP(=O)([O-])[O-]>>CCCCCCCCCCCCCCCC(=O)[C@H](CO)NC(=O)CCCCCCCCCCC.CC(C)(COP(=O)([O-])OP(=O)([O-])OC[C@H]1O[C@@H](N2C=NC3=C2N=CN=C3N)[C@H](O)[C@@H]1OP(=O)([O-])[O-])[C@@H](O)C(=O)NCCC(=O)NCCS.[H+]
Status: approved, chemically balanced.
Specific form of: 3-oxosphinganine + a fatty acyl-CoA = N-acyl-3-oxosphinganine + CoA + H(+) (RHEA:70359)

Enzymes curated in Swiss-Prot (1 proteins, 1 organisms):
- Caulobacter vibrioides (strain NA1000 / CB15N) (Caulobacter crescentus): bcerS, Bacterial ceramide synthase (A0A0H3C8X0; physiological direction left-to-right; experimental; PMID:34969973)

Literature: PMID:34969973
